MNXR132907: unspecific monooxygenase

Reaction: 3-Hydroxy-7-methoxycoumarin + NADP(+) + H2O = 7-ethoxycoumarin + O2 + NADPH
Not balanced or not checked.
Compounds:
- 3-Hydroxy-7-methoxycoumarin (MNXM166180; sabiorkM:20738), C10H8O4, charge 0, SMILES COC1=CC2=C(C=C1)C=C(O)C(=O)O2
- NADP(+) (MNXM5; chebi:58349), C21H25N7O17P3, charge -3, SMILES NC(=O)C1=CC=C[N+]([C@@H]2O[C@H](COP(=O)([O-])OP(=O)([O-])OC[C@H]3O[C@@H](N4C=NC5=C4N=CN=C5N)[C@H](OP(=O)([O-])[O-])[C@@H]3O)[C@@H](O)[C@H]2O)=C1
- H2O (WATER; mnx:WATER), H2O, charge 0, SMILES [H]O[H]
- 7-ethoxycoumarin (MNXM39099; chebi:28184), C11H10O3, charge 0, SMILES CCOC1=CC2=C(C=CC(=O)O2)C=C1
- O2 (MNXM735438; chebi:15379), O2, charge 0, SMILES O=O
- NADPH (MNXM738702; chebi:57783), C21H26N7O17P3, charge -4, SMILES NC(=O)C1=CN([C@@H]2O[C@H](COP(=O)([O-])OP(=O)([O-])OC[C@H]3O[C@@H](N4C=NC5=C4N=CN=C5N)[C@H](OP(=O)([O-])[O-])[C@@H]3O)[C@@H](O)[C@H]2O)C=CC1
EC numbers: 1.14.14.1 (unspecific monooxygenase)

The same reaction in each source database:
- SABIO-RK 6727: H+ + NADPH + O2 + 7-Methoxycoumarin = H2O + NADP+ + 3-Hydroxy-7-methoxycoumarin
